A) A simplified schematic of the Wnt signaling pathway
Current understanding and dispute on the function of the Wnt signaling pathway effector TCF7L2 in hepatic gluconeogenesis. Tianru Jin. Genes Dis. 2016 Mar;3(1):48-55. PMC6147171, Fig. 1

A) A simplified schematic of the Wnt signaling pathway. Without Wnt ligand stimulation, β-cat is sequestered in the cytoplasm and degraded by the proteasome. This process involves four major proteins: Axin, APC, GSK-3 and CK-1α, which form the β-cat destruction complex. TCFs will recruit nuclear co-repressors (HDAC, CtBP1 and Groucho) and inhibit Wnt target gene expression (left panel). Following the binding of Wnt ligand to the Frizzled receptor and LRP5/6 co-receptor, the destruction complex is disrupted by Dvl. β-cat will enter the nucleus and forms the bipartite transcription factor with a TCF member (right panel). In addition, β-cat can be activated by insulin or GLP-1 signaling cascade, involving its S675 or S552 phosphorylation. B) Structure of β-cat. Four S/T residues at the N-terminus can be phosphorylated by GSK-3 and CK-1α, leading to its proteasome degradation. The phosphorylation on the two S residues at the C-terminus leads to its activation. T, transactivation domain; Arm Repeats, the armadillo repeat domain.

Text mining of the figure suggests these Homo sapiens genes: LRP6, LRP5, APC, INS
